6 reactions in ModelSEED biochemistry, ordered through shared intermediates.

1. Hygrine => CO2 + 1-Methylpyrrolinium
  RXN-8252.c, rxn11675
2. Hygrine <=> UNKNOWN
  RXN-8251.c, rxn24721
3. UNKNOWN <=> Tropinone
  RXN-8253.c, rxn24722
4. NADPH + H+ + Tropinone <=> NADP + Pseudotropine
  pseudotropine:NADP+ 3-oxidoreductase, rxn04565; EC 1.1.1.236; dG'0 -2.1 +/- 0.4 kcal/mol (eQuilibrator)
5. Pseudotropine <=> UNKNOWN
  RXN-8258.c, rxn24724
6. UNKNOWN <=> Calystegin A3
  RXN-8259.c, rxn24725

These steps belong to the MetaCyc pathway calystegine biosynthesis.
Classes: Tropane Alkaloid Biosynthesis; Alkaloid Biosynthesis; Nitrogen-Containing Secondary Compound Biosynthesis; Secondary Metabolite Biosynthesis